FBXO10: pathway-derived functional interactions
Reactome functional interaction network. Organism: Homo sapiens.

- FBXO10 acts on [catalysis, same complex, shared input] UBE2A.
- FBXO10 acts on and is acted on by [catalysis, same complex, shared input] CCDC22, COMMD1, CUL1, DCUN1D3, RBX1, RPS27A, SKP1, UBA52, UBB, UBC.
- FBXO10 acts on and is acted on by [catalysis, shared input] BTRC, CCNF, DTX3L, FBXL12, FBXL13, FBXL14, FBXL15, FBXL16, FBXL18, FBXL19, FBXL20, FBXL21P, FBXL22, FBXL3, FBXL4, FBXL5, FBXL7, FBXL8, FBXO11, FBXO15, FBXO17, FBXO2, FBXO21, FBXO22, FBXO27, FBXO30, FBXO31, FBXO32, FBXO4, FBXO40, FBXO41, FBXO44, FBXO6, FBXO7, FBXO9, FBXW10, FBXW11, FBXW12, FBXW2, FBXW4, FBXW5, FBXW7, FBXW8, FBXW9, HECTD2, HERC5, HERC6, HUWE1, LMO7, LONRF1, MIB2, MYLIP, NEDD4L, RBBP6, RBCK1, RLIM, RNF114, RNF115, RNF144B, RNF19A, RNF19B, RNF213, RNF217, SIAH1, SIAH2, SKP2, SMURF2, SPSB1, TRIM21, TRIM36, TRIM69, TRIP12, UBR2, UNKL, WSB1, ZNRF1, ZNRF2.
- FBXO10 is acted on by [catalysis, inhibition, same complex, shared input] DCUN1D1, NEDD8, UBE2M.
- FBXO10 is acted on by [catalysis] COPS2, COPS3, COPS4, COPS5, COPS6, COPS7A, COPS7B, COPS8, GPS1.
- FBXO10 is functionally linked, without direction, to [same complex, shared input] CAND1.